Agmatine biosynthesis

Organism: Homo sapiens
Source: Reactome R-HSA-351143; GO: agmatine biosynthetic process (GO:0097055)

Agmatine is an amine formed by decarboxylation of L-arginine and hydrolyzed to putrescine. Agmatine binds to several target receptors in the brain and has been proposed to be a neuromodulator. Agmatine has the potential to serve in the coordination of the early and repair phase pathways of arginine in inflammation (Moinard et al. 2005; Morris 2003; Reghunathan 2006; Satriano, 2003).
Evidence (PubMed): 17025265, 15784477, 15028567, 15028568

Part of: Metabolism of polyamines

Steps in order:

Step 1: Arginine<=>Agmatine+CO2
Reaction: L-Arg + H+ → AGM + CO2
Compartment: cytosol
Enzyme or catalyst: ADC (AZIN2), arginine decarboxylase activity (EC 4.1.1.19)
The polyamine agmatine is formed by decarboxylation of L-arginine by arginine decarboxylase (ADC). Human ADC is a 460-amino acid protein that shows about 48% identity to mammalian ornithine decarboxylase (ODC) but has no ODC activity (Zhu et al. 2004).
Where:
  L-Arg = L-argininium(1+)
  AGM = agmatinium(2+)
Evidence (PubMed): 14738999
Followed by: step 2

Step 2: agmatine + H2O => urea + putrescine
Reaction: AGM + H2O → Putrescine + Urea
Compartment: cytosol
Enzyme or catalyst: AGMAT(1-?) [mitochondrion], agmatinase activity (EC 3.5.3.11)
As it hydrolyzes a guanidino group within agmatine and also contains signature amino acid residues that act as ligand binding sites for the potential Mn(++) cofactor, agmatinase is classified as a member of the arginase superfamily (Morris, 2003).
Where:
  Putrescine = 1,4-butanediammonium
Evidence (PubMed): 11804860, 11914032, 15028567
Leads on, in another pathway, to: Putrescine + dc-Adenosyl methionine => Spermidine + 5'-methylthioadenosine (in Metabolism of polyamines)

Members (2): AGMAT, AZIN2